Organism: Homo sapiens
Category: Drug Action

Proteins
Glutamate [NMDA] receptor subunit epsilon-1 (GRIN2A, Q12879); Glutamate [NMDA] receptor subunit epsilon-2 (GRIN2B, Q13224); Glutamate [NMDA] receptor subunit 3A (GRIN3A, Q8TCU5); Vesicular glutamate transporter 3 (SLC17A8, Q8NDX2); Voltage-dependent P/Q-type calcium channel subunit alpha-1A (CACNA1A, O00555); Glutaminase kidney isoform, mitochondrial (GLS, O94925)

Compounds and other labels in the diagram
Ammonia; Calcium; L-Glutamic acid; L-Glutamine; Methadone; Water

Description
Methadone is an opioid analgesic indicated for the management of severe pain not responsive to alternate treatments. It is also used in detoxification of opioid addiction. Methadone is primarily an agonist for mu opioid receptors and an antagonist of N-methyl-d-aspartate(NMDA) receptors. It has also been found tobe an agonist of kappa- and delta-opioid receptors, and an antagonist of serotonin and norepinephrine uptake receptors. Methadone is diffused across the blood-brain barrier into the central nervous system after being rapidly absorbed through the intestine. It antagonizes the NMDA receptors on the post synaptic nociceptive neurons in the central nervous system. This causes hyperpolarization of the neuron and prevents depolarization. This causes an analgesic effect in a major excitatory pain pathway. The inhibition of NMDA possibly explains methadone's improved analgesic efficacy and reduced opioid tolerance.

References
PMID 29126136, PMID 17139284, PMID 17016423, PMID 12405865, PMID 31368772, PMID 9783723, PMID 7690683, PMID 10870744, PMID 21499247, PMID 23933819, PMID 24504326, PMID 25864721, PMID 8406025, PMID 7679115, PMID 9037519, PMID 16625196

Pathway: Methadone NMDA Antagonism Action Pathway (SMP0126457)